# Camk2a-Dlg4-Grin1-Grin2a-Grin2b-Syngap1 complex
Organism: Rattus norvegicus
Source: CORUM 5.0

Subunits:
1. Camk2a
2. Dlg4
3. Grin1
4. Grin2a
5. Grin2b
6. Syngap1